Organism: Buchnera aphidicola subsp. Cinara cedri (strain Cc)

Sub-pathway: (S)-tetrahydrodipicolinate from L-aspartate
Step 3 of 4: 4-hydroxy-tetrahydrodipicolinate synthase, gene dapA (BCc_060), UniProt Q058B1, EC 4.3.3.7
  L-aspartate 4-semialdehyde + pyruvate = (2S,4S)-4-hydroxy-2,3,4,5-tetrahydrodipicolinate + H2O + H(+) [RHEA:34171]
  Location: Cytoplasm
  Evidence for the pathway: by sequence model
Step 4 of 4: 4-hydroxy-tetrahydrodipicolinate reductase, gene dapB (BCc_092), UniProt Q057Y0, EC 1.17.1.8
  (S)-2,3,4,5-tetrahydrodipicolinate + NAD(+) + H2O = (2S,4S)-4-hydroxy-2,3,4,5-tetrahydrodipicolinate + NADH + H(+) [RHEA:35323]
  (S)-2,3,4,5-tetrahydrodipicolinate + NADP(+) + H2O = (2S,4S)-4-hydroxy-2,3,4,5-tetrahydrodipicolinate + NADPH + H(+) [RHEA:35331]
  Location: Cytoplasm
  Function: Catalyzes the conversion of 4-hydroxy-tetrahydrodipicolinate (HTPA) to tetrahydrodipicolinate.
  Evidence for the pathway: by sequence model

Sub-pathway: LL-2,6-diaminopimelate from (S)-tetrahydrodipicolinate (succinylase route)
Step 3 of 3: Succinyl-diaminopimelate desuccinylase, gene dapE (BCc_059), UniProt Q058B2, EC 3.5.1.18
  N-succinyl-(2S,6S)-2,6-diaminopimelate + H2O = (2S,6S)-2,6-diaminopimelate + succinate [RHEA:22608]
  Cofactors: Zn(2+), Co(2+)
  Function: Catalyzes the hydrolysis of N-succinyl-L,L-diaminopimelic acid (SDAP), forming succinate and LL-2,6-diaminopimelate (DAP), an intermediate involved in the bacterial biosynthesis of lysine and meso-diaminopimelic acid, an essential component of bacterial cell walls.
  Evidence for the pathway: by sequence model

Pathway: L-lysine biosynthesis via DAP pathway (amino-acid biosynthesis) in Buchnera aphidicola subsp. Cinara cedri (strain Cc).
